Target: LBR
Organism: Homo sapiens
Identifier: Q14739
Protein name: Delta(14)-sterol reductase LBR

Regulation collected from pathway and interaction resources:
- CDK1 (Cyclin-dependent kinase 1) inhibits LBR [NetworKIN, PhosphoSite, RLIMS-P, SIGNOR, dbPTM, iPTMnet, phosphoELM; PMID 14718546, 17570479, 20576617, 21795390, 9045635]
- SRPK1 (SRSF protein kinase 1) acts on LBR [HPRD, PhosphoPoint, SPIKE; PMID 10049757, 10390541, 14701833, 19674106]
- Signalling regulators without a cited paper, each inhibits LBR: ICAM1, IL6, MNAT1 [Wang]
- Signalling regulators without a cited paper, each activates LBR: IFNA1, IL2 [Wang]
- AR (Androgen receptor) regulates transcription of LBR [HTRIdb; PMID 20610535]
- FOXP3 (Forkhead box protein P3) regulates transcription of LBR [HTRIdb; PMID 20554955]
- MYC (Myc proto-oncogene protein) induces transcription of LBR [DoRothEA-A, HTRI, HTRIdb, RegNetwork, TRED, DoRothEA confidence A; PMID 12695333]
- hsa-miR-340-5p targets the mRNA of LBR [miRTarBase; PMID 34181735]
- Phosphorylation at Ser71 by CDK1 [KEA, PhosphoSite, RLIMS-P, SIGNOR, dbPTM, phosphoELM; PMID 14718546, 17570479, 20576617, 21795390, 9045635]
- Phosphorylation at Ser86 by CDK1 [RLIMS-P, dbPTM; PMID 21795390]
- Binding partners, no direction known: AKAP8L [HPRD, SPIKE; PMID 11034899, 16189514]; CBX3 [DIP, HPRD, IntAct, Lit-BM-17, SPIKE; PMID 8663349, 16713569]; CBX5 [DIP, HPRD, IntAct, Lit-BM-17, SPIKE; PMID 8663349, 16189514]; FNBP4 [HPRD, SPIKE; PMID 10744724, 16189514]; H3C3 [BioGRID, HINT; PMID 22052904, 29568061]; LMNB1 [HINT, HPRD, SPIKE; PMID 12490158, 35271311, 16189514]; YWHAB [DOMINO, HINT, SPIKE; PMID 15324660, 35271311]; YWHAG [DOMINO, HINT, HPRD, IntAct, SPIKE; PMID 15324660, 17353931, 35271311, 17145710]

Intercellular roles and location: intracellular, transmembrane